Relations of Homo sapiens ANG in Comparative Toxicogenomics Database, through Pathway Commons
Gene-to-gene relations here were derived automatically, often by joining two papers through a shared chemical. They need not mean that one gene acts on the other.

ANG changes the state of TRA-CGC3-1 [PMID 30442959].
ANG has its expression controlled by NOG [PMID 27188386]; PPARG [PMID 16197558].
ANG has its state changed by GCLC [PMID 18556457, 26138014]; SLC39A8 [PMID 18556457, 26138014]; SP1 [PMID 18556457, 26138014].
ANG is affected by 1-nitropyrene [PMID 19041380]; 17beta-estradiol [PMID 16192472, 19429434, 19619570, 20106945]; 17beta-hydroxy-5alpha-androstan-3-one [PMID 29581250]; 2,2',4,4'-Tetrabromodiphenyl ether [PMID 23146750, 31826744]; 2,3,7,8-tetrachlorodibenzodioxine [PMID 16495355, 19619570, 20106945, 26159488, 28213091]; 3-Nitrobenzanthrone [PMID 34036453]; 5-aza-2'-deoxycytidine [PMID 23300844]; BKM120 [PMID 36139627]; CGP 52608 [PMID 28238834]; Copper [PMID 25596488]; Lactic Acid [PMID 30851411]; Licochalcone B [PMID 33647349]; N(alpha)-methyl-L-tryptophan [PMID 31054353]; N-Nitrosopyrrolidine [PMID 32234424]; N-acetyl-L-cysteine [PMID 26138014]; O-methyleugenol [PMID 32234424]; aflatoxin B1 [PMID 20106945, 27153756]; all-trans-retinoic acid [PMID 23830798]; atrazine [PMID 22378314]; avobenzone [PMID 31016361]; azathioprine [PMID 22623647]; benzo[a]pyrene [PMID 26314263, 32234424]; bisphenol A [PMID 30903817, 31601247]; cadmium dichloride [PMID 26138014]; caffeine [PMID 11793227].
ANG is affected by ciglitazone [PMID 16197558]; cisplatin [PMID 19561079, 20705681, 23300844, 27392435]; cobalt dichloride [PMID 16490744, 22202117, 26314263]; copper(II) sulfate [PMID 19549813]; cyclosporin A [PMID 20106945, 21632981, 22147139, 25562108, 27989131]; diallyl disulfide [PMID 36758788]; dioxygen [PMID 16490744]; disodium selenite [PMID 18175754]; dorsomorphin [PMID 27188386]; enalapril [PMID 3038326]; endosulfan [PMID 26159488]; entinostat [PMID 26272509, 27188386]; fulvestrant [PMID 31601247]; ketoconazole [PMID 36621641]; menadione [PMID 20044591]; methyl methanesulfonate [PMID 23649840]; methylmercury(1+) [PMID 26314263]; mono(2-ethylhexyl) phthalate [PMID 36695872]; nickel atom [PMID 24768652, 25583101]; ochratoxin A [PMID 26314263]; paclitaxel [PMID 20705681]; panobinostat [PMID 27188386]; paracetamol [PMID 11793227, 17562736, 21420995, 29067470]; perfluorononanoic acid [PMID 32588087]; poly(ethylene glycol) [PMID 24888373].
ANG is affected by progesterone [PMID 21795739]; quercetin [PMID 21632981]; raloxifene hydrochloride [PMID 19429434]; sodium arsenite [PMID 29301061, 37682722]; sotorasib [PMID 36139627]; thioacetamide [PMID 11793227, 23411599]; trametinib [PMID 36139627]; tributylstannane [PMID 26314263]; trichostatin A [PMID 24935251, 28542535]; triclosan [PMID 30510588]; troglitazone [PMID 25572481]; urethane [PMID 28818685]; valproic acid [PMID 19101580, 23179753, 24383497, 24896083, 24935251, 25979313 and 4 more]; valsartan [PMID 22768174]; vorinostat [PMID 27188386]; zinc dichloride [PMID 22202117].
ANG is in a complex with RORA.